isoalloxazine
organism not stated, Comparative Toxicogenomics Database, MeSH C008173

Interactions in context:
- isoalloxazine binds to and results in decreased activity of ADORA2B protein (PMID 15187444)
